TFAP2A: innate immunity interactions
Curated in InnateDB. Organism: Homo sapiens.

TFAP2A physically associates with BRS3 promoter (physical association; BRS3 DNA). chromatin immunoprecipitation assay, epithelial cell of lung, lung, PMID 17355223
TFAP2A physically associates with BRS3 promoter (physical association; BRS3 DNA). electrophoretic mobility supershift assay, epithelial cell of lung, lung, PMID 17355223
TFAP2A physically associates with CTNNAL1 promoter (physical association; CTNNAL1 DNA). electrophoretic mobility supershift assay, epithelial cell of lung, lung, PMID 22359570